nucleolar protein 53
KEGG ortholog K14840
Symbol: NOP53, GLTSCR2

Functional classification
- KEGG Orthology (KO) > Brite Hierarchies > Protein families: genetic information processing > Ribosome biogenesis
- Ribosome biogenesis > Eukaryotic type > Pre-60S particles > Other pre-60S particles

Genes in model organisms
- Homo sapiens (human): NOP53
- Mus musculus (house mouse): Nop53
- Drosophila melanogaster (fruit fly): CG1785
- Caenorhabditis elegans (nematode): Y39B6A.33
- Saccharomyces cerevisiae (budding yeast): NOP53
- Arabidopsis thaliana (thale cress): AT2G40430
- Rattus norvegicus (rat): Nop53
- Danio rerio (zebrafish): nop53
- Schizosaccharomyces pombe (fission yeast): rrp16
- Oryza sativa japonica (Japanese rice): 4337783

References
- Granato DC et al. Nop53p interacts with 5.8S rRNA co-transcriptionally, and regulates processing of pre-rRNA by the exosome. FEBS J 275:4164-78 (2008) PMID:18631361
